Subunit: TNIK
Organism: Homo sapiens

Complexes listed under this subunit:
TNIK x5 [PDB; PDB:8zml, PDB:5ax9, PDB:5cwz, PDB:5d7a, PDB:2x7f, PDB:6ra5, PDB:8x88, PDB:7xzr]